Relations of Homo sapiens UBE2D1 in Comparative Toxicogenomics Database, through Pathway Commons
Pathway Commons computed the links between genes from records about chemicals. Many just mean that two genes share a chemical or a treatment in the cited papers.

UBE2D1 has its state changed by OGA.
UBE2D1 is affected by 2,3,7,8-tetrachlorodibenzodioxine [PMID 22298810]; Arsenic Trioxide [PMID 15761015]; CGP 52608 [PMID 28238834]; Lactic Acid [PMID 30851411]; N(alpha)-methyl-L-tryptophan [PMID 31054353]; Vitamin E [PMID 19244175]; aflatoxin B1 [PMID 27153756]; all-trans-retinoic acid [PMID 33167477]; benzo[a]pyrene [PMID 27901495]; bisphenol A [PMID 31601247]; cannabidiol [PMID 28025562, 30096889]; cinnamaldehyde [PMID 19524605]; cobalt dichloride [PMID 19376846]; copper(II) sulfate [PMID 19549813, 19789285]; coumestrol [PMID 19167446]; dinophysistoxin 1 [PMID 28939011]; doxorubicin [PMID 29803840]; enzyme inhibitor [PMID 23301498]; hydrogen peroxide [PMID 18951874]; nickel atom [PMID 24768652, 25583101]; okadaic acid [PMID 28939011]; perfluorooctane-1-sulfonic acid [PMID 27153767]; pinosylvin [PMID 23333577]; sulindac sulfide [PMID 16184548]; urethane [PMID 28818685].
UBE2D1 is affected by valproic acid [PMID 25979313].
UBE2D1 is in a complex with RORA.